MNXR196503: ketohexokinase

Reaction: D-ribulose 1-phosphate (MNXM1368536) + H(+) (MNXM1) + ADP (MNXM40333) = D-ribulose (MNXM1371690) + ATP (MNXM3)
Mass and charge balanced.
Compounds:
- D-ribulose 1-phosphate (MNXM1368536; chebi:71680), C5H9O8P, charge -2, SMILES O=C(COP(=O)([O-])[O-])[C@H](O)[C@H](O)CO
- H(+) (MNXM1; mnx:PROTON), H, charge 1, SMILES [H+]
- ADP (MNXM40333; chebi:456216), C10H12N5O10P2, charge -3, SMILES NC1=NC=NC2=C1N=CN2[C@@H]1O[C@H](COP(=O)([O-])OP(=O)([O-])[O-])[C@@H](O)[C@H]1O
- D-ribulose (MNXM1371690; chebi:17173), C5H10O5, charge 0, SMILES O=C(CO)[C@H](O)[C@H](O)CO
- ATP (MNXM3; chebi:30616), C10H12N5O13P3, charge -4, SMILES NC1=NC=NC2=C1N=CN2[C@@H]1O[C@H](COP(=O)([O-])OP(=O)([O-])OP(=O)([O-])[O-])[C@@H](O)[C@H]1O
EC numbers: 2.7.1.3 (ketohexokinase); 2.7.1.51 (L-fuculokinase)

The same reaction in each source database:
- MetaCyc DARABKIN-RXN: D-ribulose + ATP => D-ribulose 1-phosphate + ADP + H+
- SABIO-RK 12231: ATP + D-Ribulose = ADP + D-Ribulose 1-phosphate
